The Polycystin Cation Channel (PCC) Family (TC 1.A.5)
=====================================================

Transporter Classification Database family. Class 1: Channels/Pores; subclass 1.A: α-Type Channels. Superfamily: Leucine-rich Repeat-containing Domain (LRRD) Superfamily. 19 transport systems.

1.A.5.1.1  Polycystin 1 (PKD1 or PC1) assembles with TRPP2 (Q86VP3) in a stoichiometry of 3TRPP2: 1PKD1, forming the receptor/ion channel complex (Yu et al., 2009). The C-terminal coiled-coil complex is critical for proper assembly (Zhu et al., 2011). Missense mutations have been identified that affect membrane topogenesis (Nims et al. 2011). Biomarkers for polycystic kidney diseases have been identified (Hogan et al. 2015). Extracellular divalent ions, including Ca2+, inhibit permeation of monovalent ions by directly blocking the TRPP2 channel pore. D643, a negatively charged amino acid in the pore, is crucial for channel permeability (Arif Pavel et al. 2016). Polycystin (TRPP/PKD) complexes, made of transient receptor potential channel polycystin (TRPP)4 and polycystic kidney disease (PKD) proteins, play key roles in coupling extracellular stimuli with intracellular Ca2+ signals. PKD1 and PKD2 form a complex, the structure of which has been solved in 3-dimensions at high resolution. The complex consists of PKD1:PKD2 = 3:1. PKD1 consists of a voltage-gated ion channel fold that interacts with PKD2 to complete a domain-swapped TRP architecture with unique features (Su et al. 2018; Su et al. 2018). The C-terminal tail of PKD1 may play a role in the prognosis of renal disease (Higashihara et al. 2018). TRPP2 uses 2 gating charges found in its fourth TMS (S4) to control its conductive state (Ng et al. 2019). Rosetta structural predictions demonstrated that the S4 undergoes approximately 3- to 5-Å transitional and lateral movements during depolarization coupled to opening of the channel pore. Both gating charges form state-dependent cation-pi interactions within the voltage sensor domain (VSD) during membrane depolarization. The transfer of a single gating charge per channel subunit is required for voltage, temperature, and osmotic swell polymodal gating. Thus, TRPP2 channel opening is dependent on activation of its VSDs (Ng et al. 2019). Polycystin-1 assembles with Kv channels to govern cardiomyocyte repolarization and contractility (Altamirano et al. 2019). Three-dimensional in vitro models answer questions about ADPKD cystogenesis (Dixon and Woodward 2018). The polycystin-1 subunit directly contributes to the channel pore, and its eleven TMSs are sufficient for its channel function (Wang et al. 2019). Polycystin-1 inhibits cell proliferation through phosphatase PP2A/B56alpha (Tang et al. 2019). Polycystin-1 regulates cardiomyocyte mitophagy (Ramírez-Sagredo et al. 2021). Maser and Calvet 2020 reviewed structural and functional features shared by polycystin-1 and the adhesion GPCRs (TC# 9.A.14.6.2) and discussed the implications of such similarities for our understanding of the functions of these proteins. Mutations in PKD1 and PKD2 cause autosomal dominant polycystic kidney disease (ADPKD). Polycystins are expressed in the primary cilium, and disrupting cilia structure slows ADPKD progression following inactivation of polycystins. Dysregulation of cyclin-dependent kinase 1 (Cdk1) is an early driver of cyst cell proliferation in ADPKD due to Pkd1 inactivation (Zhang et al. 2021). Genetic removal of c-Jun N-terminal kinases, Jnk1 and Jnk2, suppresses the nuclear accumulation of phospho c-Jun, reduces proliferation and reduces the severity of cystic disease. While Jnk1 and Jnk2 are thought to have largely overlapping functions, Jnk1 loss is nearly as effective as the double loss of Jnk1 and Jnk2 (Smith et al. 2021). Polycystic kidney disease (PKD), comprising autosomal dominant polycystic kidney disease (ADPKD) and autosomal recessive polycystic kidney disease (ARPKD), is characterized by incessant cyst formation in the kidney and liver. ADPKD and ARPKD represent the leading genetic causes of renal disease in adults and children, respectively. ADPKD is caused by mutations in PKD1 encoding polycystin1 (PC1) and PKD2 encoding polycystin 2 (PC2). PC1/2 are multi-pass transmembrane proteins that form a complex localized in the primary cilium. Predominant ARPKD cases are caused by mutations in polycystic kidney (Ma 2021). The mechanism of tethered agonist-mediated signaling by polycystin-1 has been investigated (Pawnikar et al. 2022). PC1 is an 11 TMS protein encoded by the PKD1 gene. It has a complex posttranslational maturation process, with over five proteolytic cleavages, and is found at multiple cellular locations. The initial description of the binding and activation of heterotrimeric Galphai/o by the juxtamembrane region of the PC1 cytosolic C-terminal tail (C-tail) opened the door tothe possibility of potential functions as a novel G protein-coupled receptor (GPCR). Subsequent assays supported an ability of the PC1 C-tail to bind numerous members of the Galpha protein family and to either inhibit or activate G protein-dependent pathways involved in the regulation of ion channel activity, transcription factor activation, and apoptosis. PC1-mediated G protein regulation prevents kidney cyst development. Similarities between PC1 and the adhesion class of 7-TMS GPCRs, most notably a conserved GPCR proteolysis site (GPS) before the first TM domain, which undergoes autocatalyzed proteolytic cleavage, suggest potential mechanisms for PC1-mediated regulation of G protein signaling. reviewed the evidence supporting GPCR-like functions of PC1 and their relevance to cystic disease, discusses the involvement of GPS cleavage and potential ligands in regulating PC1 GPCR function, and explores potential connections between PC1 GPCR-like activity and regulation of the channel properties of the polycystin receptor-channel complex (Maser et al. 2022). Drug targets and repurposing candidates may effectively treat pre-cystic as well as cystic ADPKD (Wilk et al. 2023). Vascular polycystin proteins (PKD1 and PKD2) have been reviewed togehter with their involvedment in health and disease (Mbiakop and Jaggar 2023).
  Example: Polycystin 1 of Homo sapiens [Animals]
  Substrates: calcium(2+), sodium(1+), potassium(1+), inorganic cation
  Proteins: PKD1 (P98161) - Polycystin-1 - Homo sapiens (Human) - 11 TMS - Membrane / Multi-pass membrane protein; PACS2 (Q86VP3) - Phosphofurin acidic cluster sorting protein 2 - Homo sapiens (Human)
  Structures: 1B4R, 6A70
  OMIM: 173900, 601313
  PMIDs: 7736581, 7663510, 15616553, 8004675, 8069919, 17081983, 9889186, 11698076, 8554072, 9199561, 9150733, 9285784, 9259200, 9521593, 9921908, 10364515, 10577909, 10987650, 10647901, 10200984, 10854095, 11216660, 10923040, 11058904, 11012875, 10729710, 11115377, 11571556, 11316854, 11558899, 11691639, 12220456, 11857740, 12007219, 12070253, 11967008, 11773467, 12842373, 15772804, 18837007
  Pfam: PF01825, PF00059, PF01462, PF00801, PF08016, PF01477, PF02010, PF01822

1.A.5.1.2  Polycystic kidney disease protein 1-like 3 (PC1-like 3 protein or PKD1L3) (Polycystin-1L3). May particpate in formation of the TRP sour taste receptor (see 1.A.5.2.2) (Ishimaru et al. 2010). Mediates Ca2+ influx-operated Ca2+ entry that generates pronounced Ca2+ spikes. Triggered by rapid onset/offset of Ca2+, voltage, or acid stimuli, Ca2+-dependent activation amplifies a small Ca2+ influx via the channel which concurrently drives self-limiting negative feedback inactivation that is regulated by the Ca2+-binding EF hands of its partner protein, PKD2-L1 (Hu et al. 2015). Polycystin-1 inhibits eIF2alpha phosphorylation and cell apoptosis through a PKR-eIF2alpha pathway (Tang et al. 2017).
  Example: PKD1L3 of Homo sapiens [Animals]
  Substrates: calcium(2+)
  Protein: PKD1L3 (Q7Z443) - Polycystin-1-like protein 3 - Homo sapiens (Human) - 9 TMS - Membrane / Multi-pass membrane protein
  PMIDs: 12782129
  Pfam: PF01825, PF08016, PF01477

1.A.5.1.3  Heteromeric polycystic kidney disease proteins 1 and 2-like 1 (PKD1L1/PKD2L1/PC2) cation (calcium) channel of kidney primary cilia (DeCaen et al. 2013). PKD2L1 is probably orthologous to mouse TC# 1.A.5.2.2. The voltage dependence of PKD2L1 may reflect the charge state of the S4 domain (Numata et al. 2017). PKD2L1, (TRPP3) is involved in the sour sensation and other pH-dependent processes and is a nonselective cation channel that can be regulated by voltage, protons, and calcium. The 3-d structure has been determined by cryoEM at 3.4 Å resolution (Su et al. 2018). Unlike its ortholog PKD2, the pore helix and TMS6, which are involved in upper and lower-gate opening, adopt an open conformation. The pore domain dilation is coupled to conformational changes of voltage-sensing domains via a series of pi-pi interactions, suggesting a potential PKD2L1 gating mechanism (Su et al. 2018). Autosomal dominant polycystic kidney disease is caused by mutations in PKD1 or PKD2 genes; the latter encodes polycystin-2 (PC2, also known as TRPP2), a member of the transient receptor potential (TRP) ion channel family. Despite most pathogenic mutations in PKD2 being truncation variants, there are many point mutations, which cause small changes in protein sequences but dramatic changes in the in vivo function of PC2. Conformational consequences of these mutations based on the cryo-EM structures of PC2 provide insight into the structure and function of PC2 and the molecular mechanism of pathogenesis caused by these mutations (Wang et al. 2023). Polycystin-1 interacting protein-1 (CU062) interacts with the ectodomain of polycystin-1 (PC1) (Lea et al. 2023).
  Example: PKD1L1/PKD2L1 of Homo sapiens [Animals]
  Substrates: calcium(2+), cation
  Proteins: PKD1L1 (Q8TDX9) - Polycystin-1-like protein 1 - Homo sapiens (Human) - 12 TMS; PKD2L1 (Q9P0L9) - Polycystin-2-like protein 1 - Homo sapiens (Human) - 6 TMS - Membrane / Multi-pass membrane protein
  Structures: 3TE3, 4GIF, 6DU8

1.A.5.1.4  One of 10 receptors for the egg jelly ligands (REJ, REJ1 or PKD-REJ1) inducing the acrosome reaction in sea urchin eggs. Could be a regulator of sperm ion channels (Gunaratne et al. 2007).
  Example: REJ of Strongylocentrotus purpuratus (Purple sea urchin)
  Substrates: ion
  Protein: REJ (Q26627) - Sperm receptor for egg jelly - Strongylocentrotus purpuratus (Purple sea urchin) - 1 TMS - Cell membrane / Single-pass type I membrane protein

1.A.5.1.5  PKD-REJ4 of 2829 aas and 2 TMSs, one N-terminal and one C-terminal (Gunaratne et al. 2007). Shows homology with hydrophilic domains in human PKDs.
  Example: REJ4 of Strongylocentrotus purpuratus (Purple sea urchin)
  Substrates: cation
  Protein: Q6IVD6 - Receptor for egg jelly 4 - Strongylocentrotus purpuratus (Purple sea urchin) - 7 TMS

1.A.5.1.6  PKD-REJ3 of 2681 aas (Gunaratne et al. 2007). Polycystin-2 (TC# 1.A.5.2.3) associates with the polycystin-1 homolog, suREJ3, and localizes to the acrosomal region of sea urchin spermatozoa (Neill et al. 2004).
  Example: REJ3 of Strongylocentrotus purpuratus (Purple sea urchin)
  Substrates: cation
  Protein: REJ3 (Q95V80) - Receptor for egg jelly 3 protein - Strongylocentrotus purpuratus (Purple sea urchin) - 14 TMS

1.A.5.1.8  Polycystin-1L2 G-protein receptor of 2459 aas and about 18 TMSs in a 1 (N-terminal) + 6-8 + 3 + 7 ( C-terminal) TMS arrangement. It probably functions as an ion-channel regulator as well as a G-protein-coupled receptor (Yuasa et al. 2004).
  Example: Polycystin-1L2 of Homo sapiens
  Substrates: inorganic cation
  Protein: PKD1L2 (Q7Z442) - Polycystin-1-like protein 2 - Homo sapiens (Human) - 13 TMS - Membrane / Multi-pass membrane protein

1.A.5.2.1  Polycystin 2 (PKD2, PC2 or TRPP2) of 968 aas and 8 or 9 TMSs (Anyatonwu and Ehrlich, 2005). It is regulated by α-actinin (AAC17470) by direct binding, influencing its channel activity (Li et al., 2007), and is also regulated also by diaphanous-related formin 1 (mDia1) (Bai et al., 2008). It has 8 TMSs with 6 TMSs in the channel domain with N- and C- termini inside (Hoffmeister et al., 2010). PC2 interacts with the inositol 1,4,5-trisphosphate receptor (IP(3)R) to modulate Ca2+ signaling (Li et al. 2009). The PKD2 voltage-sensor domain retains two of four gating charges commonly found in voltage-gated ion channels. The PKD2 ion permeation pathway is constricted at the selectivity filter near the cytoplasmic end of S6, suggesting that two gates regulate ion conduction (Shen et al. 2016). 15% of cases of polycystic kidney disease result from mutations in the gene encoding this protein, while 85% are in PKD1 (Ghata and Cowley 2017). Topological changes between the closed and open sub-conductance states of the functional channel are observed with an inverse correlation between conductance and height of the channel. Intrinsic PC2 mechanosensitivity in response to external forces was also observed (Lal et al. 2018). PC2 is present in ciliary membranes of the kidney and shares a transmembrane fold with other TRP channels as well as an extracellular domain found in TRPP and TRPML channels. Wang et al. 2019 characterized the phosphatidylinositol biphosphate (PIP2) and cholesterol interactions with PC2. PC2 has a PIP binding site close to the equivalent vanilloid/lipid binding site in the TRPV1 channel and a binding site for cholesterol. The two classes of lipid binding sites were compared with sites observed in other TRPs and in Kv channels, suggesting that PC2, in common with other ion channels, may be modulated by both PIPs and cholesterol (Wang et al. 2019). Genetic removal of c-Jun N-terminal kinases, Jnk1 and Jnk2, suppresses the nuclear accumulation of phospho c-Jun, reduces proliferation and reduces the severity of cystic disease. While Jnk1 and Jnk2 are thought to have largely overlapping functions, Jnk1 loss is nearly as effective as the double loss of Jnk1 and Jnk2 (Smith et al. 2021). Polycystin-2 (TRPP2): ion channel properties and regulation have been described (Del Rocío Cantero and Cantiello 2022). Regulation of the PKD2 channel by TACAN (TC# 1.A.119.1.2) has been described (Liu et al. 2022). The mouse ortholog is 90% identical to the human protein. The cytoplasmic tail of mechanosensitive channel Pkd2 regulates its internalization and clustering in eisosome (Malla et al. 2023). Vascular polycystin proteins (PKD1 and PKD2) have been reviewed togehter with their involvedments in health and disease (Mbiakop and Jaggar 2023).
  Example: Polycystin 2 of Homo sapiens (Q13563) [Animals]
  Substrates: calcium(2+), sodium(1+), potassium(1+), monoatomic monocation, tetraethylammonium, tetrabutylammonium, dimethylamine
  Protein: PKD2 (Q13563) - Polycystin-2 - Homo sapiens (Human) - 8 TMS - Membrane / Multi-pass membrane protein
  Structures: 2KLD, 2KLE, 3HRN, 3HRO, 2KQ6, 2Y4Q, 5k47, 5t4d, 5MKE, 5MKF, 6A70, 6D1W, 6T9N, 6T9O, 6WB8
  OMIM: 173900, 173910
  PMIDs: 8650545, 9286709, 15489334, 8954772, 10913159, 10760273, 11698076, 17081983, 17287340, 18694932, 9326320, 10541293, 10411676, 10835625, 11968093, 12707387, 14993477, 15772804, 18837007
  Pfam: PF08016

1.A.5.2.2  Polycystic kidney disease Z-like protein, TrpP3 or PKD2L1 (50% identical to Polycystin 2 (1.A.5.2.1); regulated by α-actinin (AAC17470) by direct binding; Li et al, 2007). May form a heterodimeric complex with PKD1L3 (1.A.5.1.2) to form the TRP sour taste channel receptor (Ishimaru et al., 2006; Ishimaru et al. 2010). Polycystic kidney disease (PKD) protein 2 Like 1 (PKD2L1) is also called transient receptor potential polycystin-3 (TRPP3). It regulates Ca2+-dependent hedgehog signalling in primary cilia, intestinal development and sour taste. Two intra-membrane residues, aspartic acid 349 (D349) and glutamic acid 356 (E356) in the third TMS are critical for PKD2L1 channel function which may itself sense acids (Hussein et al. 2015). Extracellular loops are involved in assemby of the complex (Salehi-Najafabadi et al. 2017). It Component of a heteromeric calcium-permeable ion channel formed by PKD1 and PKD2 that is activated by interaction between PKD1 and a Wnt family member, such as WNT3A and WNT9B. Can also form a functional, homotetrameric ion channel (PubMed:27214281). It functions as a cation channel involved in fluid-flow mechanosensation by the primary cilium in the renal epithelium (Nauli et al. 2003). It functions as outward-rectifying K+ channel, but is also permeable to Ca2+, and to a much lesser degree, to Na+ (Kleene and Kleene 2017). It may contribute to the release of Ca2+ stores from the endoplasmic reticulum. Together with TRPV4, it forms mechano- and thermosensitive channels in cilia (Köttgen et al. 2008). The PKD1 channel protein. It is involved in left-right axis specification via its role in sensing nodal flow; forms a complex with PKD1L1 in cilia to facilitate flow detection in left-right patterning (Yoshiba et al. 2012 ; Katoh et al. 2023). Detection of asymmetric nodal flow gives rise to a Ca2+ signal that is required for normal, asymmetric expression of genes involved in the specification of body left-right laterality (Yoshiba et al. 2012).
  Example: TrpP3 of Mus musculus (Q14B55) [Animals]
  Substrates: cation
  Protein: Pkd2l1 (Q80ZH4) - Polycystin-2-like protein 1 - Mus musculus (Mouse) - 5 TMS - Membrane / Multi-pass membrane protein
  Pfam: PF08016

1.A.5.2.3  Polycystin-2, PKD2 or PKD-REJ2 of 907 aas and 8 TMSs (Gunaratne et al. 2007). Polycystin-2 associates with the polycystin-1 homolog, suREJ3 (TC# 1.A.5.1.6), and localizes to the acrosomal region of sea urchin spermatozoa (Neill et al. 2004).
  Example: REJ2 of Strongylocentrotus purpuratus (Purple sea urchin)
  Substrates: cation
  Protein: pkd2 (Q7Z2B5) - Polycystic kidney disease protein 2 - Strongylocentrotus purpuratus (Purple sea urchin) - 8 TMS
  Structures: 2MHH

1.A.5.2.4  Polycystin-2 (CePc2) (Polycystic kidney disease 2 protein homologue)
  Example: Pkd-2 of Caenorhabditis elegans [Worm]
  Substrates: cation, inorganic cation
  Protein: pkd-2 (Q9U1S7) - Polycystin-2 - Caenorhabditis elegans - 9 TMS - Cell membrane / Multi-pass membrane protein
  PMIDs: 9851916, 10517638, 11553327, 12411744, 15862350, 15753033, 15563610, 16943275, 16481400, 17581863, 18037411
  Pfam: PF08016

1.A.5.3.1  The lysosomal monovalent cation/Ca2+ channel, TRP-ML1 (Mucolipin-1) (associated with the human lipid storage disorder, mucolipidosis type IV (MLIV)) (Kiselyov et al., 2005; Luzio et al., 2007). TRPML1 is an endolysosomal iron release channel (Dong et al., 2008). It interacts with TMEM163, a CDF heavy metal transporter (TC# 2.A.4.8.3). Together these proteins function in Zn2+ homeostasis, possibly by exporting Zn2+ (Cuajungco et al. 2014). The MLIV disease could result from Zn2+ overload. TrpML1 is probably involved in Zn2+ uptake into lysosomes (Cuajungco and Kiselyov 2017). Asp residues within the luminal pore may control calcium/pH regulation. A synthetic agonist, ML-SA1, can bind to the pore region to force a direct dilation of the lower gate (Schmiege et al. 2018). This channel plays a role in vesicle contraction following phagocytosis or pinocytosis, allowing maintenance of cell volume (Freeman et al. 2020). A mutation gave rise to progressive psychomotor delay, and atrophy of the corpus callosum and cerebellum was observed on brain magnetic resonance images (Hayashi et al. 2020). LW-213 induces immunogenic tumor cell death via ER stress mediated by lysosomal TRPML1 (Zhu et al. 2023). TRPML1 overexpression conferred full resistance to PA-induced oxidative damage. Pharmacologically activating the TRPML1-TFEB pathway was sufficient to restore mitochondrial and redox homeostasis in saturated fatty acids (SFA)-damaged endothelial cells. These results suggest that lysosome activation represents a viable strategy for alleviating oxidative damage, a common pathogenic mechanism of metabolic and age-related diseases (Feng et al. 2025).
  Example: TRP-ML1 (Mucolipin-1) of Homo sapiens (Q9GZU1) [Animals]
  Substrates: calcium(2+)
  Protein: MCOLN1 (Q9GZU1) - Mucolipin-1 - Homo sapiens (Human) - 7 TMS - Cell membrane / Multi-pass membrane protein
  Structures: 5TJA, 5TJB, 5TJC, 5WJ5, 5WJ9, 6E7P, 6E7Y, 6E7Z
  OMIM: 252650, 605248
  PMIDs: 11013137, 11030752, 10973263, 14702039, 15489334, 12459486, 15178326, 14749347, 19159218, 11317355, 12182165, 15523648, 16959974
  Pfam: PF08016

1.A.5.3.2  The TRP-ML3 or TRPML3 or Mcoln3 (Mucolipin-3) inward rectifying cation channel; associated with the mouse Viartini-Waddler phenotype when mutant (A419P) (Kim et al., 2007; Cuajungco and Samie 2008). H+-regulated Ca2+ channel that shuttles between intracellular vesicular compartments and the plasma membrane (Kim et al., 2010).
  Example: Trp-ML3 of Mus musculus (Q8R4F0) [Animals]
  Substrates: cation
  Protein: Mcoln3 (Q8R4F0) - Mucolipin-3 - Mus musculus (Mouse) - 7 TMS - Membrane / Multi-pass membrane protein
  PMIDs: 12403827, 16141072
  Pfam: PF08016

1.A.5.3.3  Mucolipin-2 (TRPML2) non-selective plasma membrane cation channel (Ca2+ permeable). Shows inward rectification like TRPML1 and TRPML3 (Lev et al., 2010). Induces cell degeneration. Causes embryonic lethality, pigmentation defects and deafness, and regulates the acidification of early endosomes (Noben-Trauth, 2011). Found in the plasma membrane and early- and late-endosomes as well as lysosomes. Activated by a transient reduction of extracellular sodium followed by sodium replenishment, by small chemicals related to sulfonamides, and by PI(3,5)P2, a rare phosphoinositide that naturally accumulates in the membranes of endosomes and lysosomes, and thus could act as a physiologically relevant agonist (García-Añoveros and Wiwatpanit 2014). TRPML2 can form heteromultimers with TRPML1 and TRPML3; in B-lymphocytes, TRPML2 and TRPML1 may play redundant roles. TRPML2 may play a role in immune cell development and inflammatory responses (Cuajungco et al. 2015). The TRPML family hallmark is a large extracytosolic/lumenal domain (ELD) between TMSs S1 and S2. Viet et al. 2019 presented crystal structures of the tetrameric human TRPML2 ELD. The structures reveal structural responses to the conditions the TRPML2 ELD encounters as the channel traffics through the endolysosomal system.
  Example: TRPML2 of Homo sapiens (Q8IZK6) [Animals]
  Substrates: calcium(2+)
  Protein: MCOLN2 (Q8IZK6) - Mucolipin-2 - Homo sapiens (Human) - 7 TMS - Membrane / Multi-pass membrane protein
  Structures: 6HRR, 6HRS
  PMIDs: 12403827, 16710414, 15489334, 14702039
  Pfam: PF08016

1.A.5.3.4  Mucolipin-3 (Mcoln3, TRPML3). Orthologue of 1.A.5.3.2. Asp residues within the luminal pores of all mucolipins may function to control calcium/pH regulation. A synthetic agonist, ML-SA1, can bind to the pore region of TRPMLs to force a direct dilation of the lower gate. These proteins have multiple ligand binding sites (Schmiege et al. 2018).
  Example: TRPML3 of Homo sapiens
  Substrates: cation
  Protein: MCOLN3 (Q8TDD5) - Mucolipin-3 - Homo sapiens (Human) - 7 TMS - Membrane / Multi-pass membrane protein
  Structures: 6AYE, 6AYF, 6AYG

1.A.5.3.5  Mucolipin of 496 aas and 7 TMSs in a 1 + 6 TMS arrangement. There is a ~200 aa loop between TMSs 1 and 2, and TMS 1 may be a leader sequence.
  Example: Mucolipin of Trypanosoma grayi
  Protein: XP_009316030.1 - hypothetical protein DQ04_18841000 - Trypanosoma grayi - 7 TMS

1.A.5.3.6  Uncharacterized protein of 1844 aas and 5 - 6 TMSs.
  Example: UP of Leishmania major
  Protein: LMJF_07_0910 (Q4QIJ6) - Uncharacterized protein - Leishmania major - 4 TMS

1.A.5.3.7  Mucolipin-1 or CUP-5 of 611 aas and 6 TMSs in a 1 + 5 TMS arrangement. This C. elegans ortholog of the human protein is required for lysosome biogenesis. Mutations in cup-5 result in the accumulation of large vacuoles in several cells, in increased cell death, and in embryonic lethality (Treusch et al. 2004).
  Example: CUP-5 of Caenorhabditis elegans
  Protein: Q9BJ56 - CUP-5 - Caenorhabditis elegans - 6 TMS - Membrane / Multi-pass membrane protein

1.A.5.4.1  The algal PDK2 cation channel in Chlamydomonas reinhardii, involved in coupling flagellar adhesion at the beginning of mating to the increase in flagellar calcium required for subsequent steps in mating (Huang et al., 2007). (Residues 1278-1346 (the PKD domain) are 25% identical, 54% similar to residues 107-176 in CcaA (TC# 1.A.1.14.2)) AlgaePDK2 of Chlamydomonas reinhardii (A9LE42)
  Substrates: cation
  Protein: A9LE42 - PDK2 - Chlamydomonas reinhardtii - 8 TMS - Mitochondrion membrane / Multi-pass membrane protein
  PMIDs: 17984324
  Pfam: PF08016